MNXR186227: reaction in the MetaNetX namespace

Reaction: CO2 + (9Z)-tricosene + Flavin + H2O = 15-tetracosenal + Reduced flavin + O2
Not balanced or not checked.

The same reaction in each source database:
- ModelSEED rxn45304: O2 + Reduced flavin + (15Z)-tetracos-15-enal = H2O + CO2 + H+ + Flavin + (9Z)-tricos-9-ene
